EC 1.3.8.3: (R)-benzylsuccinyl-CoA dehydrogenase (BRENDA)
Reaction: (R)-2-benzylsuccinyl-CoA + electron-transferring flavoprotein = (E)-2-benzylidenesuccinyl-CoA + reduced electron-transferring flavoprotein
Class: Oxidoreductases > Acting on the CH-CH group of donors > With a flavin as acceptor
Synonyms: bbgS, BbsG, EC 1.3.99.21
BRENDA pathways: toluene degradation
KEGG pathways: Microbial metabolism in diverse environments
MetaCyc pathways: toluene degradation to benzoyl-CoA (anaerobic)

Leuthner, B.; Heider, J. Anaerobic toluene catabolism of Thauera aromatica: the bbs operon codes for enzymes of b oxidation of the intermediate benzylsuccinate (2000), J. Bacteriol., 182, 272-277.
Organisms: Thauera aromatica
Natural substrates and products: (R)-2-benzylsuccinyl-CoA + electron-transferring flavoprotein -> (E)-2-benzylidenesuccinyl-CoA + reduced electron-transferring flavoprotein (involved in anaerobic toluene oxidation to benzoyl-CoA)
Substrates and products: (R)-2-benzylsuccinyl-CoA + electron-transferring flavoprotein -> (E)-2-benzylidenesuccinyl-CoA + reduced electron-transferring flavoprotein (no activity with benzylsuccinate or succinyl-CoA)
Cloning: expression in Escherichia coli

Leutwein, C.; Heider, J. (R)-Benzylsuccinyl-CoA dehydrogenase of Thauera aromatica, an enzyme of the anaerobic toluene catabolic pathway (2002), Arch. Microbiol., 178, 517-524.
Organisms: Aromatoleum tolulyticum, Aromatoleum tolulyticum B5, Azoarcus sp., Thauera aromatica
Protein: grown on toluene [Aromatoleum tolulyticum, Aromatoleum tolulyticum B5]; strains T and M3, grown on toluene or m-xylene [Azoarcus sp.]
Natural substrates and products: (R)-2-benzylsuccinyl-CoA + electron-transferring flavoprotein -> (E)-2-benzylidenesuccinyl-CoA + reduced electron-transferring flavoprotein [Thauera aromatica]
Substrates and products: (R)-2-benzylsuccinyl-CoA + electron-transferring flavoprotein -> (E)-2-benzylidenesuccinyl-CoA + reduced electron-transferring flavoprotein (highly specific for (R)-benzylsuccinyl-CoA) [Thauera aromatica]; (R)-2-benzylsuccinyl-CoA + ferricenium hexafluorophosphate -> (E)-2-benzylidenesuccinyl-CoA + ferrocenium hexafluorophosphate (low activity with a mixture of phenazine methosulfate/dichlorophenol indophenol, no activity with NAD+, NADP+, dichlorophenolindophenol, ferricyanide or tetrazolium as electron acceptors, very low activity with valeryl-CoA and octanoyl-CoA) [Thauera aromatica]
Cofactors: FAD (no FMN or riboflavin detected) [Thauera aromatica]
Inhibitors (-): (S)-benzylsuccinyl-CoA (complete inhibition) [Thauera aromatica]
KM: 0.11 mM for (R)-2-benzylsuccinyl-CoA [Thauera aromatica]
Specific activity: 6.4 µmol/min/mg (recombinant enzyme) [Thauera aromatica]
Subunits: tetramer (alpha4, 4 * 45000, SDS-PAGE) [Thauera aromatica]
Molecular weight: 45000 Da (alpha4, 4 * 45000, SDS-PAGE) [Thauera aromatica]; 200000 Da (gel filtration) [Thauera aromatica]
pH optimum: 8 [Thauera aromatica]
Temperature optimum: 50 °C [Thauera aromatica]
Purification: Q-Sepharose, hydroxyapatite, butyl-Fractogel, Superdex HR200, recombinant enzyme [Thauera aromatica]

Chaurasia, A.K.; Tremblay, P.L.; Holmes, D.E.; Zhang, T. Genetic evidence that the degradation of para-cresol by Geobacter metallireducens is catalyzed by the periplasmic para-cresol methylhydroxylase (2015), FEMS Microbiol. Lett., 362, pii: fnv145.
Organisms: Geobacter metallireducens, Geobacter metallireducens DSM 7210
Protein: bbsG (Q39VG7) [Geobacter metallireducens, Geobacter metallireducens DSM 7210]
Function: physiological function (deletion of the BbsG gene has little impact on degradation of para-cresol. Geobacillus metallireducens uses a methylhydroxylase-initiated pathway for p-cresol degradation) [Geobacter metallireducens]
Names used: BbsG [Geobacter metallireducens]

Vogt, M.; Schuehle, K.; Koelzer, S.; Peschke, P.; Chowdhury, N.; Kleinsorge, D.; Buckel, W.; Essen, L.; Heider, J. Structural and functional characterization of an electron transfer flavoprotein involved in toluene degradation in strictly anaerobic bacteria (2021), J. Bacteriol., 201, e00326-19 .
Organisms: Aromatoleum aromaticum, Aromatoleum aromaticum EbN1, Desulfobacula toluolica, Desulfobacula toluolica DSM 7467, Desulfobacula toluolica Tol2, Geobacter metallireducens, Geobacter metallireducens ATCC 53774, Geobacter metallireducens DSM 7210, Geobacter metallireducens GS-15, Thauera aromatica
Protein: bbsG (Q5P690) (Azoarcus sp. EbN1) [Aromatoleum aromaticum, Aromatoleum aromaticum EbN1]; bbsG (K0NF66) [Desulfobacula toluolica, Desulfobacula toluolica DSM 7467, Desulfobacula toluolica Tol2]; bbsG (Q39VG7) [Geobacter metallireducens, Geobacter metallireducens ATCC 53774, Geobacter metallireducens DSM 7210, Geobacter metallireducens GS-15]; bbsG (Q9KJE8) [Thauera aromatica]
Natural substrates and products: (R)-2-benzylsuccinyl-CoA + electron-transfer flavoprotein <=> (E)-2-benzylidenesuccinyl-CoA + reduced electron-transfer flavoprotein [Geobacter metallireducens, Thauera aromatica, Geobacter metallireducens GS-15, Geobacter metallireducens DSM 7210, Geobacter metallireducens ATCC 53774]; (R)-2-benzylsuccinyl-CoA + electron-transfer flavoprotein -> (E)-2-benzylidenesuccinyl-CoA + reduced electron-transfer flavoprotein [Desulfobacula toluolica, Aromatoleum aromaticum, Desulfobacula toluolica DSM 7467, Aromatoleum aromaticum EbN1, Desulfobacula toluolica Tol2]
Cofactors: electron transferring flavoprotein (ETF, structural and functional characterization of the electron transfer flavoprotein involved in toluene degradation in the strictly anaerobic bacteria, binding kinetics analysis, overview. Unrooted phylogenetic tree representing evolutionary branches of the ETFAB family proteins) [Thauera aromatica]; electron transferring flavoprotein (structural and functional characterization of the electron transfer flavoprotein involved in toluene degradation in the strictly anaerobic bacteria, DNA and amino acid sequence determination and analysis, UniProt IDs: K0NC26 (etfA1) and K0NCE4 (etfB1). Unrooted phylogenetic tree representing evolutionary branches of the ETFAB family proteins, overview) [Desulfobacula toluolica]; electron transferring flavoprotein (structural and functional characterization of the electron transfer flavoprotein involved in toluene degradation in the strictly anaerobic bacteria, DNA and amino acid sequence determination and analysis, UniProt IDs: Q39VG4 (etfA) and Q39VG5 (etfB), binding kinetics analysis, overview. ETF crystal structure determination and analysis. Unrooted phylogenetic tree representing evolutionary branches of the ETFAB family proteins) [Geobacter metallireducens]; electron transferring flavoprotein (structural and functional characterization of the electron transfer flavoprotein involved in toluene degradation in the strictly anaerobic bacteria, DNA and amino acid sequence determination and analysis, UniProt IDs: Q5NYM0 (etfA) and Q5NYL9 (etfB). Unrooted phylogenetic tree representing evolutionary branches of the ETFAB family proteins, overview) [Aromatoleum aromaticum]; FAD [Desulfobacula toluolica, Aromatoleum aromaticum]; FAD (0.92 mol/mol enzyme) [Thauera aromatica]; FAD (0.99 mol/mol enzyme) [Geobacter metallireducens]; in contrast to ETF, reduction of BbsG with dithionite leads directly to the fully reduced form without transient semiquinone formation [Geobacter metallireducens, Thauera aromatica]
KM: 0.098 mM for (R)-2-benzylsuccinyl-CoA (forward reaction, recombinant enzyme, pH 6.4, 50°C) [Geobacter metallireducens]; 0.14 mM for (R)-2-benzylsuccinyl-CoA (forward reaction, recombinant enzyme, pH 6.4, 50°C) [Thauera aromatica]
Specific activity: 4.4 µmol/min/mg (reverse reaction, recombinant enzyme, pH 6.4, 50°C) [Geobacter metallireducens]; 7 µmol/min/mg (reverse reaction, recombinant enzyme, pH 6.4, 50°C) [Thauera aromatica]
Subunits: x * 45580, recombinant enzyme, SDS-PAGE [Thauera aromatica]; x * 46360, recombinant enzyme, SDS-PAGE [Geobacter metallireducens]
pH optimum: 6.4 (recombinant enzyme) [Geobacter metallireducens]; 8 (recombinant enzyme) [Thauera aromatica]
Temperature optimum: 50 °C (recombinant enzyme) [Geobacter metallireducens, Thauera aromatica]
Cloning: gene bbsG, recombinant overexpression of the enzyme in Escherichia coli [Geobacter metallireducens, Thauera aromatica]
Names used: bbgS [Geobacter metallireducens, Desulfobacula toluolica]; BbsG [Geobacter metallireducens, Desulfobacula toluolica, Aromatoleum aromaticum, Thauera aromatica]